transketolase
Rhea reaction RHEA:10508

Enzyme classification: EC 2.2.1.1, transketolase
Equation: D-sedoheptulose 7-phosphate + D-glyceraldehyde 3-phosphate = aldehydo-D-ribose 5-phosphate + D-xylulose 5-phosphate
Left side:
- D-sedoheptulose 7-phosphate [sedoheptulose 7-phosphate(2−)]: CHEBI:57483; formula C7H13O10P, charge -2; SMILES O=C(CO)[C@@H](O)[C@H](O)[C@H](O)[C@H](O)COP(=O)([O-])[O-]
- D-glyceraldehyde 3-phosphate [D-glyceraldehyde 3-phosphate(2−)]: CHEBI:59776; formula C3H5O6P, charge -2; SMILES O=C[C@H](O)COP(=O)([O-])[O-]
Right side:
- aldehydo-D-ribose 5-phosphate [aldehydo-D-ribose 5-phosphate(2−)]: CHEBI:58273; formula C5H9O8P, charge -2; SMILES O=C[C@H](O)[C@H](O)[C@H](O)COP(=O)([O-])[O-]
- D-xylulose 5-phosphate [D-xylulose 5-phosphate(2−)]: CHEBI:57737; formula C5H9O8P, charge -2; SMILES O=C(CO)[C@@H](O)[C@H](O)COP(=O)([O-])[O-]
Reaction SMILES (left to right): O=C(CO)[C@@H](O)[C@H](O)[C@H](O)[C@H](O)COP(=O)([O-])[O-].[H]C(=O)[C@H](O)COP(=O)([O-])[O-]>>O=C[C@H](O)[C@H](O)[C@H](O)COP(=O)([O-])[O-].O=C(CO)[C@@H](O)[C@H](O)COP(=O)([O-])[O-]
Status: approved, chemically balanced.
Gene Ontology function: GO:0004802 transketolase activity
Cross-references: M-CSA M0219; EcoCyc 1TRANSKETO-RXN; MetaCyc 1TRANSKETO-RXN; KEGG R01641

Enzymes curated in Swiss-Prot (83 proteins, 62 organisms):
- Escherichia coli (strain K12): tktA, Transketolase 1 (P27302; experimental; PMID:17914867, PMID:32839604, PMID:7607225); tktB, Transketolase 2 (P33570; physiological direction left-to-right and right-to-left; experimental; PMID:8396116)
- Haemophilus influenzae (strain ATCC 51907 / DSM 11121 / KW20 / Rd): tktA, Transketolase (P43757; experimental; PMID:38767928)
- Homo sapiens (Human): TKT, Transketolase (P29401; experimental; PMID:20667822, PMID:27259054, PMID:31534226); TKTL1, Transketolase-like protein 1 (P51854; physiological direction right-to-left; experimental; PMID:15991799); TKTL2, Transketolase-like protein 2 (Q9H0I9; by similarity)
- Mycobacterium leprae (strain TN): tkt, Transketolase (P46708; experimental; PMID:38767928)
- Mycobacterium tuberculosis (strain ATCC 25618 / H37Rv): tkt, Transketolase (P9WG25; experimental; PMID:22645655, PMID:38767928)
- Saccharomyces cerevisiae (strain ATCC 204508 / S288c) (Baker's yeast): TKL1, Transketolase 1 (P23254; experimental; PMID:8144674, PMID:8521838, PMID:8999873); TKL2, Transketolase 2 (P33315; by similarity)
- Scheffersomyces stipitis (strain ATCC 58785 / CBS 6054 / NBRC 10063 / NRRL Y-11545) (Yeast) (Pichia stipitis): TKT, Transketolase (P34736; experimental; PMID:27578891)
- Spinacia oleracea (Spinach): Transketolase, chloroplastic (O20250; experimental; PMID:8980496)
- Staphylococcus aureus (strain N315): tkt, Transketolase (P99161; experimental; PMID:38767928)
- Streptococcus pneumoniae serotype 4 (strain ATCC BAA-334 / TIGR4): tkt, Probable transketolase (P22976; experimental; PMID:38767928)
- Vibrio vulnificus (strain YJ016): tkt2, Transketolase 2 (Q7MDD4; experimental; PMID:38145310, PMID:38767928); tkt1, Transketolase 1 (Q7MHK7; by similarity)
- Xanthobacter flavus: tkt, Transketolase 1 (P51010; by similarity); cbbT, Transketolase 2 (Q60103; experimental; PMID:8550527)
- Zea mays (Maize): Transketolase, chloroplastic (Q7SIC9; experimental; PMID:12913150, PMID:36807428)
- Aliivibrio fischeri (strain ATCC 700601 / ES114) (Vibrio fischeri): tkt2, Transketolase 2 (Q5DZP0; by similarity); tkt1, Transketolase 1 (Q5E7R1; by similarity)
- Aquifex aeolicus (strain VF5): tkt, Transketolase (O67642; by similarity)
- Arabidopsis thaliana (Mouse-ear cress): TKL-2, Transketolase-2, chloroplastic (F4IW47; by similarity); TKL-1, Transketolase-1, chloroplastic (Q8RWV0; by similarity)
- Bacillus subtilis (strain 168): tkt, Transketolase (P45694; by similarity)
- Badhamia polycephala (Many-headed slime mold) (Physarum polycephalum): tkt, Transketolase (A6YB01; by similarity)
- Bos taurus (Bovine): TKTL2, Transketolase-like protein 2 (Q2NKZ4; by similarity); TKTL1, Transketolase-like protein 1 (Q2NL26; physiological direction right-to-left; by similarity); TKT, Transketolase (Q6B855; by similarity)
- Buchnera aphidicola subsp. Acyrthosiphon pisum (strain APS) (Acyrthosiphon pisum symbiotic bacterium): tkt, Transketolase (P57195; by similarity)
- Buchnera aphidicola subsp. Baizongia pistaciae (strain Bp): tkt, Transketolase (Q89AY2; by similarity)
- Buchnera aphidicola subsp. Schizaphis graminum (strain Sg): tkt, Transketolase (Q8KA26; by similarity)
- Candida albicans (Yeast): TKT1, Transketolase 1 (O94039; by similarity)
- Cereibacter sphaeroides (Rhodobacter sphaeroides): tklB, Transketolase (P29277; by similarity)
- Craterostigma plantagineum (Blue gem) (Torenia plantagineum): TKT10, Transketolase 10 (Q42675; by similarity); TKT3, Transketolase, chloroplastic (Q42676; by similarity); TKT7, Transketolase 7 (Q42677; by similarity)
- Cupriavidus necator (strain ATCC 17699 / DSM 428 / KCTC 22496 / NCIMB 10442 / H16 / Stanier 337) (Ralstonia eutropha): cbbTC, Transketolase, chromosomal (P21725; by similarity); cbbTP, Transketolase, plasmid (P21726; by similarity)
- Dictyostelium discoideum (Social amoeba): tkt-1, Transketolase (Q556J0; by similarity)
- Geobacillus stearothermophilus (Bacillus stearothermophilus): tkt, Transketolase (A0A0I9QGZ2; by similarity)
- Halalkalibacterium halodurans (strain ATCC BAA-125 / DSM 18197 / FERM 7344 / JCM 9153 / C-125) (Bacillus halodurans): tkt, Transketolase (Q9KAD7; by similarity)
- Kluyveromyces lactis (strain ATCC 8585 / CBS 2359 / DSM 70799 / NBRC 1267 / NRRL Y-1140 / WM37) (Yeast) (Candida sphaerica): TKL1, Transketolase (Q12630; by similarity)
- Macaca fascicularis (Crab-eating macaque) (Cynomolgus monkey): TKTL1, Transketolase-like protein 1 (Q4R6M8; physiological direction right-to-left; by similarity); TKT, Transketolase (Q60HC7; by similarity)
- Methanocaldococcus jannaschii (strain ATCC 43067 / DSM 2661 / JAL-1 / JCM 10045 / NBRC 100440) (Methanococcus jannaschii): MJ0679, Putative transketolase C-terminal section (Q58092); MJ0681, Putative transketolase N-terminal section (Q58094)
- Mus musculus (Mouse): Tkt, Transketolase (P40142; by similarity); Tktl1, Transketolase-like protein 1 (Q99MX0; physiological direction right-to-left; by similarity); Tktl2, Transketolase-like protein 2 (Q9D4D4; by similarity)
- Mycobacterium bovis (strain ATCC BAA-935 / AF2122/97): tkt, Transketolase (P59956; by similarity)
- Mycobacterium tuberculosis (strain CDC 1551 / Oshkosh): tkt, Transketolase (P9WG24; by similarity)
- Mycoplasmoides genitalium (strain ATCC 33530 / DSM 19775 / NCTC 10195 / G37) (Mycoplasma genitalium): tkt, Transketolase (P47312; by similarity)
- Mycoplasmoides pneumoniae (strain ATCC 29342 / M129 / Subtype 1) (Mycoplasma pneumoniae): tkt, Transketolase (P75611)
- Nostoc sp. (strain PCC 7120 / SAG 25.82 / UTEX 2576): tkt, Transketolase (Q8YRU9; by similarity)
- Pan troglodytes (Chimpanzee): TKT, Transketolase (Q5R1W6; by similarity)
- Pasteurella multocida (strain Pm70): tktA, Transketolase 1 (P57927; by similarity); tktB, Transketolase 2 (P57958; by similarity)
- Pongo abelii (Sumatran orangutan) (Pongo pygmaeus abelii): TKT, Transketolase (Q5R4C1; by similarity)
- Populus euphratica (Euphrates poplar): Transketolase (P84540; by similarity)
- Rattus norvegicus (Rat): Tkt, Transketolase (P50137; by similarity)
- Rhizobium meliloti (strain 1021) (Ensifer meliloti) (Sinorhizobium meliloti): cbbT, Transketolase (P58333; by similarity)
- Rhodobacter capsulatus (Rhodopseudomonas capsulata): tktA, Transketolase (P0CZ16; by similarity)
- Rhodobacter capsulatus (strain ATCC BAA-309 / NBRC 16581 / SB1003): tktA, Transketolase (D5AV94; by similarity)
- Schizosaccharomyces pombe (strain 972 / ATCC 24843) (Fission yeast): SPBC2G5.05, Probable transketolase (Q9URM2; by similarity)
- Sinorhizobium medicae (strain WSM419) (Ensifer medicae): cbbT, Transketolase (P56900; by similarity)
- Solanum tuberosum (Potato): Transketolase, chloroplastic (Q43848; by similarity)
- Staphylococcus aureus (strain COL): tkt, Transketolase (Q5HG77; by similarity)
- Staphylococcus aureus (strain MRSA252): tkt, Transketolase (Q6GH64; by similarity)
- Staphylococcus aureus (strain MSSA476): tkt, Transketolase (Q6G9L6; by similarity)
- Staphylococcus aureus (strain MW2): tkt, Transketolase (P66963; by similarity)
- Staphylococcus aureus (strain Mu50 / ATCC 700699): tkt, Transketolase (P66962; by similarity)
- Staphylococcus epidermidis (strain ATCC 12228 / FDA PCI 1200): tkt, Transketolase (Q8CPC7; by similarity)
- Staphylococcus epidermidis (strain ATCC 35984 / DSM 28319 / BCRC 17069 / CCUG 31568 / BM 3577 / RP62A): tkt, Transketolase (Q5HPJ9; by similarity)
- Streptococcus pyogenes serotype M18 (strain MGAS8232): tkt, Transketolase (Q8NZX4; by similarity)
- Streptococcus pyogenes serotype M6 (strain ATCC BAA-946 / MGAS10394): tkt, Transketolase (Q5XAK5; by similarity)
- Treponema pallidum (strain DSM 117211 / Nichols): tkt, Transketolase (O83571; by similarity)
- Vibrio cholerae serotype O1 (strain ATCC 39315 / El Tor Inaba N16961): tkt2, Transketolase 2 (Q9KLW7); tkt1, Transketolase 1 (Q9KUP2; by similarity)
- Vibrio parahaemolyticus serotype O3:K6 (strain RIMD 2210633): tkt2, Transketolase 2 (Q87GY4; by similarity); tkt1, Transketolase 1 (Q87LK8; by similarity)
- Vibrio vulnificus (strain CMCP6): tkt2, Transketolase 2 (Q8D6H8; by similarity); tkt1, Transketolase 1 (Q8DCA2; by similarity)

Literature: PMID:8521838, PMID:16125202, PMID:15991799, PMID:8999873, PMID:12913150, PMID:22645655, PMID:8980496, PMID:7607225, PMID:8144674, PMID:9398292, PMID:9924800, PMID:27259054, PMID:17914867
